N-(acetyl)-sphing-4-enine-1-phosphate (cpd41421) in ModelSEED biochemistry

formula C20H38NO6P, charge -2; SMILES CCCCCCCCCCCCC/C=C/[C@@H](O)[C@H](COP(=O)([O-])[O-])NC(C)=O; InChIKey HWPZKJVGDYNEAW-QUDYQQOWSA-L

Synonyms: (2S,3R,4E)-2-acetamido-3-hydroxyoctadec-4-en-1-yl phosphate; C-2:0-C1P(2-); Cer-1-P(d18:1/2:0)(2-); N-acetylsphing-4-enine 1-phosphate(2-)

ChEBI 85375

Formed in:
- N-(acetyl)-sphing-4-enine-1-phosphate [inside] <=> N-(acetyl)-sphing-4-enine-1-phosphate [outside] (rxn52142)
- ATP + N-(acetyl)-sphing-4-enine <=> ADP + H+ + N-(acetyl)-sphing-4-enine-1-phosphate (rxn52528)